PNKP (polynucleotide kinase 3-phosphatase)
Signalling relations curated in SPIKE. Organism: Homo sapiens.

Upstream: XRCC4 activates (+) PNKP [Chappell 2002, PMID 12032095]
Upstream: XRCC1 activates (+) PNKP by physical interaction [Whitehouse 2001, PMID 11163244]
Upstream: ATM regulates (effect not stated) PNKP by phosphorylation. Shelly [Matsuoka 2007, PMID 17525332]
Downstream: PNKP activates (+) Damage processing by transcription regulation [Burma 2006, PMID 16822724]
Downstream: PNKP activates (+) the regulation of End of the repair process by SSB, acting on SSB [Zharkov 2008, PMID 18259689]
Interacts with: ATAD3B (IP) [PMID 17353931]; YWHAQ (Y2H) [PMID 17145710, 17353931]; NOM1 (IP) [PMID 17353931]; MCM3 (Y2H) [PMID 17145710, 17353931]; TRIM37 (IP) [PMID 16189514, 16713569]; LAS1L (Y2H) [PMID 17145710, 17353931]; KRTAP4-12 (IP) [PMID 16189514, 16713569]; MAGEA11 (IP) [PMID 16189514]; NOL3 (Y2H) [PMID 17145710, 17353931]; DNAAF5 (Y2H) [PMID 17145710, 17353931]; NUP93 (Y2H) [PMID 17145710, 17353931]; LIG4 (Y2H) [PMID 17145710, 17353931]; SMAD5 (IP) [PMID 15231748, 16189514]; MYOZ1 (IP) [PMID 16189514]; SLC25A12 (Y2H) [PMID 17145710, 17353931]; LIG3 (IP) [PMID 17353931]; DDX20 (Y2H) [PMID 17145710, 17353931]; XRCC1 (IP) [PMID 16713569, 17353931]; XRCC4 (Y2H) [PMID 15385968, 17145710, 17353931]; YWHAZ (Y2H) [PMID 17145710]